leucine-rich repeats and death domain-containing protein
KEGG ortholog K10130
Symbol: LRDD, PIDD

Pathways
NF-kappa B signaling pathway (map04064)
p53 signaling pathway (map04115)
Apoptosis (map04210)

Diseases
Autosomal recessive intellectual developmental disorder (H00768)

Genes in model organisms
Homo sapiens (human): PIDD1
Mus musculus (house mouse): Pidd1
Rattus norvegicus (rat): Pidd1
Danio rerio (zebrafish): pidd1

Cross-references
GO: 0005123

References
Bock FJ et al. P53-induced protein with a death domain (PIDD): master of puppets? Oncogene 31:4733-9 (2012) doi:10.1038/onc.2011.639
Lin Y et al. Pidd, a new death-domain-containing protein, is induced by p53 and promotes apoptosis. Nat Genet 26:122-7 (2000) doi:10.1038/79102
